HURP localization in metaphase is the result of a multi-step process requiring its phosphorylation at Ser627 residue.
Source: Biofactoid, through Pathway Commons. Organism: Homo sapiens.
The pairs below are inferred automatically from reactions and complexes. Any citations are for those, not for the pair itself.

Relations between its molecules:
AURKA controls phosphorylation of DLGAP5 [PMID 15987997, 18220336, 18669648, 19276368, 19690332, 19691289 and 15 more].

Genes (2): AURKA, DLGAP5